# CD86 signalling
Organism: Mus musculus
Source: CellChatDB v2

Ligand -> receptor pairs (+ joins subunits):
1. Cd86 -> Cd28 (cell-cell contact; PMID 23954143)
2. Cd86 -> Ctla4 (cell-cell contact; PMID 23954143)

Ligand-side genes: Cd86 (T-lymphocyte activation antigen CD86)
Receptor genes: Cd28 (T-cell-specific surface glycoprotein CD28); Ctla4 (Cytotoxic T-lymphocyte protein 4)